Organism: Pyrobaculum calidifontis (strain DSM 21063 / JCM 11548 / VA1)

Sub-pathway: glycine from L-serine
Step 1 of 1: Serine hydroxymethyltransferase, gene glyA (Pcal_0014), UniProt A3MS37, EC 2.1.2.-
  Cofactors: pyridoxal 5'-phosphate
  Location: Cytoplasm
  Function: Catalyzes the reversible interconversion of serine and glycine with a modified folate serving as the one-carbon carrier. Also exhibits a pteridine-independent aldolase activity toward beta-hydroxyamino acids, producing glycine and aldehydes, via a retro-aldol mechanism.
  Evidence for the pathway: by sequence model

Pathway: glycine biosynthesis (amino-acid biosynthesis) in Pyrobaculum calidifontis (strain DSM 21063 / JCM 11548 / VA1).
